PDP2: pathway-derived functional interactions
Reactome functional interaction network. Organism: Homo sapiens.

PDP2 acts on [catalysis] DLAT, DLD, PDHA1, PDHA2, PDHB, PDHX.
PDP2 is functionally linked, without direction, to [same complex] PDPR.